Published model T_Maritima: Arginine and proline metabolism
Organism: Thermotoga maritima MSB8
17 reactions and 17 genes.
The model file names no subsystems; reactions are grouped by the subsystem or pathway that their identifiers have in BiGG, VMH, KEGG or MetaCyc, so a group may be only a fragment of its pathway.

reaction | equation | compartment | EC | gene rule | PMID
ACOTA: acetylornithine transaminase | N2-Acetyl-L-ornithine + 2-Oxoglutarate <-> N-Acetyl-L-glutamate 5-semialdehyde + L-Glutamate | cytoplasm | 2.6.1.11 | TM_1785 | -
AGPR: N-acetyl-g-glutamyl-phosphate reductase | N-Acetyl-L-glutamate 5-semialdehyde + NADP+ + Phosphate <-> N-Acetyl-L-glutamyl 5-phosphate + H+ + NADPH | cytoplasm | 1.2.1.38 | TM_1782 | -
ACGS: N-acetylglutamate synthase | Acetyl-CoA + L-Glutamate -> N-Acetyl-L-glutamate + CoA + H+ | cytoplasm | 2.3.1.1 | TM_1783 | -
ACGK: acetylglutamate kinase | N-Acetyl-L-glutamate + ATP -> N-Acetyl-L-glutamyl 5-phosphate + ADP | cytoplasm | 2.7.2.8 | TM_1784 | -
GLU5K: glutamate 5-kinase | ATP + L-Glutamate -> ADP + L-Glutamate 5-phosphate | cytoplasm | 2.7.2.11 | TM_0294 | -
G5SD: glutamate-5-semialdehyde dehydrogenase | L-Glutamate 5-phosphate + H+ + NADPH -> L-Glutamate 5-semialdehyde + NADP+ + Phosphate | cytoplasm | 1.2.1.41 | TM_0293 | -
ADMDC: adenosylmethionine decarboxylase | S-Adenosyl-L-methionine + H+ -> S-Adenosylmethioninamine + CO2 | cytoplasm | 4.1.1.50 | TM_0655 | -
SPMS: spermidine synthase | S-Adenosylmethioninamine + Putrescine -> 5-Methylthioadenosine + H+ + Spermidine | cytoplasm | 2.5.1.16 | TM_0654 | -
MTAN: methylthioadenosine nucleosidase | 5-Methylthioadenosine + H2O -> 5-Methylthio-D-ribose + Adenine | cytoplasm | 3.2.2.16, 3.2.2.9 | TM_1129 | -
ARGSL: argininosuccinate lyase | N(omega)-(L-Arginino)succinate <-> L-Arginine + Fumarate | cytoplasm | 4.3.2.1 | TM_1781 | -
CBPS: carbamoyl-phosphate synthase (glutamine-hydrolysing) | 2 ATP + L-Glutamine + H2O + Bicarbonate -> 2 ADP + Carbamoyl phosphate + L-Glutamate + 2 H+ + Phosphate | cytoplasm | 6.3.5.5 | TM_0558 and TM_0557 | -
OCBT: ornithine carbamoyltransferase | Carbamoyl phosphate + Ornithine <-> L-Citrulline + H+ + Phosphate | cytoplasm | 2.1.3.3 | TM_1097 | -
EHGLAT: L-erythro-4-Hydroxyglutamate:2-oxoglutarate aminotransferase | 2-Oxoglutarate + L-erythro-4-Hydroxyglutamate -> 4-Hydroxy-2-oxoglutarate + L-Glutamate | cytoplasm | 2.6.1.23 | TM_1698 or TM_1255 | -
HPROb: L-hydroxyproline reductase (NADP) | L-1-Pyrroline-3-hydroxy-5-carboxylate + 2 H+ + NADPH -> trans-4-Hydroxy-L-proline + NADP+ | cytoplasm | 1.5.1.12, 1.5.1.2 | TM_0578 | -
ORNDC: Ornithine Decarboxylase | H+ + Ornithine -> CO2 + Putrescine | cytoplasm | 4.1.1.17 | TM_1873 | -
ORNTA: ornithine transaminase | 2-Oxoglutarate + Ornithine -> L-Glutamate 5-semialdehyde + L-Glutamate | cytoplasm | 2.6.1.13 | TM_1785 | -
P5CRyr: pyrroline-5-carboxylase reductase (NADP) reversible | 1-Pyrroline-5-carboxylate + 2 H+ + NADPH <-> NADP+ + L-Proline | cytoplasm | - | TM_0578 | -